L-arginine biosynthesis in Shewanella denitrificans (strain OS217 / ATCC BAA-1090 / DSM 15013)

Class: Amino-acid biosynthesis

Sub-pathway: L-arginine from L-ornithine and carbamoyl phosphate
Step 2 of 3: Argininosuccinate synthase, gene argG (Sden_0253), UniProt Q12SM7, EC 6.3.4.5
  L-citrulline + L-aspartate + ATP = 2-(N(omega)-L-arginino)succinate + AMP + diphosphate + H(+) [RHEA:10932]
  Location: Cytoplasm
  Evidence for the pathway: by sequence model
Step 3 of 3: Argininosuccinate lyase, gene argH (Sden_0254), UniProt Q12SM6, EC 4.3.2.1
  2-(N(omega)-L-arginino)succinate = fumarate + L-arginine [RHEA:24020]
  Location: Cytoplasm
  Evidence for the pathway: by sequence model

Sub-pathway: N(2)-acetyl-L-ornithine from L-glutamate
Step 2 of 4: Acetylglutamate kinase, gene argB (Sden_0251), UniProt Q12SM9, EC 2.7.2.8
  N-acetyl-L-glutamate + ATP = N-acetyl-L-glutamyl 5-phosphate + ADP [RHEA:14629]
  Location: Cytoplasm
  Evidence for the pathway: by sequence model
Step 3 of 4: N-acetyl-gamma-glutamyl-phosphate reductase, gene argC (Sden_0250), UniProt Q12SN0, EC 1.2.1.38
  N-acetyl-L-glutamate 5-semialdehyde + phosphate + NADP(+) = N-acetyl-L-glutamyl 5-phosphate + NADPH + H(+) [RHEA:21588]
  Location: Cytoplasm
  Evidence for the pathway: by sequence model
